trigonelline biosynthesis (MetaCyc pathway; reactions matched in BKMS-react)

- nicotinate N-methyltransferase (EC 2.1.1.7) [Arabidopsis thaliana NANMT1]: S-adenosyl-L-methionine + nicotinate = S-adenosyl-L-homocysteine + N-methylnicotinate
   note: natural substrates
   ids: KEGG R01721; MetaCyc NICOTINATE-N-METHYLTRANSFERASE-RXN; BRENDA BR40553
Gene names in square brackets are Swiss-Prot proteins with that EC number.